mmu-miR-137-3p
Homo sapiens, miRTarBase

Content: experimentally tested microRNA to target interactions; genes are those of the organism named

Repressed targets with strong evidence (1):
- CDK6 (cyclin dependent kinase 6): Luciferase reporter assay, Western blot, Other (site UAAUAUGUAUCAGCUAGCAAUAU, UAAUAUGUAUCAGCUUCGUUAAU); PMID 18577219
